Pathway: L-arginine biosynthesis
Organism: Neisseria perflava

Class: Amino-acid biosynthesis

Sub-pathway: L-arginine from L-ornithine and carbamoyl phosphate
Step 1 of 3: Ornithine carbamoyltransferase, gene argF, UniProt O86404, EC 2.1.3.3
  carbamoyl phosphate + L-ornithine = L-citrulline + phosphate + H(+) [RHEA:19513]
  Location: Cytoplasm
